Transcription factor: Hoxb1 (homeobox B1)
Species: Mus musculus
Database: TRRUST v2
Content: regulatory links found by sentence-based text mining and checked by hand

Activated targets (1):
- Epha2 (Eph receptor A2): PMID 9733765

Targets, direction not stated (1):
- Phox2b (paired-like homeobox 2b): PMID 15289435
